enviPath rule disubstituted Sulfide → disubstituted SulfoxideComments:This rule is restricted to disubstituted sulfide and thioamide derivatives. Will handle aromatic compounds such as dibenzthiophene.: enviPath–The environmental contaminant biotransformation pathway resource. J Wicker, T Lorsbach, M

Gütlein, E Schmid, D Latino, S Kramer, K Fenner. Nucleic Acids Research, gkv1229
After you register, you have more permissions on
this site, e.g., can create your own
packages, submit data for review, and set access
permissions to your data.
The password must contain 8 to 30 characters
The following characters are allowed:
- Upper and lower case characters
- Digits
- Special characters _, -, +